MNXR120734: reaction in the MetaNetX namespace

Reaction: a PhsC non-ribosomal peptide synthase (MNXM163263) + N-Acetyldemethylphosphinothricin tripeptide (MNXM5835) = N-acetyldemethylphosphinothricinyl-L-alanyl-L-alanyl-[PhsC non-ribosomal peptide synthase] (MNXM164945) + H(+) (MNXM1) + H2O (WATER)
Mass and charge balanced.
Compounds:
- a PhsC non-ribosomal peptide synthase (MNXM163263; metacycM:PhsC), C14H25N3O8PS*2, charge -1, SMILES [*]N[C@@H](COP(=O)([O-])OCC(C)(C)[C@@H](O)C(=O)NCCC(=O)NCCS)C([*])=O
- N-Acetyldemethylphosphinothricin tripeptide (MNXM5835; chebi:81406), C12H22N3O7P, charge 0, SMILES CC(=O)N[C@@H](CC[PH](=O)O)C(=O)N[C@@H](C)C(=O)N[C@@H](C)C(=O)O
- N-acetyldemethylphosphinothricinyl-L-alanyl-L-alanyl-[PhsC non-ribosomal peptide synthase] (MNXM164945; metacycM:AcDMPT-L-Alanyl-L-Alanyl-PhsC), C26H44N6O14P2S*2, charge -2, SMILES [*]N[C@@H](COP(=O)([O-])OCC(C)(C)[C@@H](O)C(=O)NCCC(=O)NCCSC(=O)[C@H](C)NC(=O)[C@H](C)NC(=O)[C@H](CC[PH](=O)[O-])NC(C)=O)C([*])=O
- H(+) (MNXM1; mnx:PROTON), H, charge 1, SMILES [H+]
- H2O (WATER; mnx:WATER), H2O, charge 0, SMILES [H]O[H]
EC numbers: 3.1.2

The same reaction in each source database:
- MetaCyc RXN-17194: N-acetyldemethylphosphinothricinyl-L-alanyl-L-alanyl-[PhsC non-ribosomal peptide synthase] + H2O => N-acetyldemethylphosphinothricin tripeptide + a PhsC non-ribosomal peptide synthase + H+
